Tbcd: innate immunity interactions
Curated in InnateDB. Organism: Mus musculus.

Eed physically associates with Tbcd (physical association). coimmunoprecipitation, stem cell, embryo, PMID 24457600